Organism: Homo sapiens
Category: Drug Action

Summary:
Paclitaxel is an antineoplastic drug used for the treatment of breast, lung and ovarian cancers and Kaposi’ sarcoma. It targets the microtubules in cancer cells. Microtubules are polymers of alpha and beta tubulin (the building block of microtubules) which form part of the skeleton and provide support and shape to cells. It is involved in many important cellular processes such as cellular transport and cell division. Paclitaxel is administered intravenously, and enters the cancer cell via solute carrier organic anion transporter family member 1B3. In the cytosol, it binds to beta-tubulin and is incorporated into the microtubule during microtubule polymerization. The paclitaxel-microtubule complex promotes stabilization of the microtubule structure preventing its disassembly. This prevents the dynamic function of microtubules by preventing their shortening and lengthening, therefore, the cell is unable to use its cytoskeleton in a flexible manner. This effect on the microtubules inhibit the cell cycle, specifically, phases G2 and M, and as a result, cell replication is prevented. This prevents growth and progression of cancer in patients. Side effects from taking paclitaxel may include bone marrow suppression, hypersensitivity reactions, alopecia, nausea and vomiting, peripheral neuropathy, myalgia, weakness, arthralgia, mucositis and diarrhea.

Proteins:
Solute carrier organic anion transporter family member 1B3 (SLCO1B3, Q9NPD5); Tubulin beta chain (TUBB, P07437)

Genes in the diagram:
TUBA1A

Compounds and other labels in the diagram:
Cell cycle; Paclitaxel

References:
PMID 30725602, PMID 31643423

Pathway: Paclitaxel Action Pathway (PW124175)